A compound

[Properties]
  Formula: C15H12O3
  Exact mass: 240.0786
  Mol weight: 240.25

[Classification]
  Lipids > PK  Polyketides > PK12 Flavonoids > PK1214 Flavanones

Name of this compound: 6-Hydroxyflavanone
KEGG compound C14221

[Cross-references]
  CAS: 4250-77-5
  PubChem: 7847031
  NIKKAJI: J285.121K
